cis-3-hydroxyoctadec-9-enoyl-coa (cpd16633) in ModelSEED biochemistry

Formed in:
- H2O + trans,cis-octadec-2,9-enoyl-coa <=> cis-3-hydroxyoctadec-9-enoyl-coa (rxn12278)
Consumed in:
- NAD + cis-3-hydroxyoctadec-9-enoyl-coa <=> NADH + cis-3-oxooctadec-9-enoyl-coa (rxn12279)